Reaction: 4-Methyl-2-oxopentanoate + Thiamin diphosphate <=> 3-Methyl-1-hydroxybutyl-ThPP + CO2
KEGG reaction R07601

Equation
4-Methyl-2-oxopentanoate + Thiamin diphosphate <=> 3-Methyl-1-hydroxybutyl-ThPP + CO2

Compounds
- CO2 (C00011, CO2)
- Thiamin diphosphate (C00068, C12H19N4O7P2S)
- 4-Methyl-2-oxopentanoate (C00233, C6H10O3)
- 3-Methyl-1-hydroxybutyl-ThPP (C15974, C17H29N4O8P2S)

Substrate-product pairs
- Thiamin diphosphate / 3-Methyl-1-hydroxybutyl-ThPP (RC00027)
- 4-Methyl-2-oxopentanoate / 3-Methyl-1-hydroxybutyl-ThPP (RC02743)

Pathways
- Valine, leucine and isoleucine degradation (map00280)
- Lipoic acid metabolism (map00785)
- Metabolic pathways (map01100)

Modules
- Leucine degradation, leucine => acetoacetate + acetyl-CoA (M00036)

Enzymes
- 3-methyl-2-oxobutanoate dehydrogenase (2-methylpropanoyl-transferring) (EC 1.2.4.4)

Orthologs
- 2-oxoisovalerate dehydrogenase E1 component subunit alpha (BCKDHA, bkdA1, K00166): human BCKDHA; Arabidopsis AT1G21400, AT5G09300, AT5G34780
- 2-oxoisovalerate dehydrogenase E1 component subunit beta (BCKDHB, bkdA2, K00167): human BCKDHB; Arabidopsis BCDH_BETA1, DIN4
- 2-oxoisovalerate dehydrogenase E1 component (bkdA, K11381)

Comment
- Oxo-acid dehydrogenase complexes (see R01702), subsequently R07602
